Pathway: pentose phosphate pathway
Organism: Bos indicus (Zebu)

Class: Carbohydrate degradation

Sub-pathway: D-ribulose 5-phosphate from D-glucose 6-phosphate (oxidative stage)
Step 1 of 3: Glucose-6-phosphate 1-dehydrogenase, gene G6PD, UniProt Q7YS37, EC 1.-.-.-, 1.1.1.49
  D-glucose 6-phosphate + NADP(+) => 6-phospho-D-glucono-1,5-lactone + NADPH + H(+) [RHEA:15841]
  NAADP(+) + D-glucose 6-phosphate = NAADPH + 6-phospho-D-glucono-1,5-lactone + H(+) [RHEA:86243]
  Location: Cytoplasm, cytosol. Membrane; Peripheral membrane protein
  Evidence for the pathway: by similarity
